Nanoparticulate Drug Delivery Strategies to Address Intestinal Cytochrome P450 CYP3A4 Metabolism towards Personalized Medicine
Nanoparticulate Drug Delivery Strategies to Address Intestinal Cytochrome P450 CYP3A4 Metabolism towards Personalized Medicine. Rui Xue Zhang, et al. Pharmaceutics. 2021 Aug;13(8):1261. PMC8399842, F1

Illustration of intestinal CYP3A4 regulation and the effect of its content and activity variation on orally administered drugs. Top left: CYP3A4 ligands belong to BDDCS Class 1 and Class 2 with varied solubilities and extensive metabolism, highlighted by the black rectangle; Bottom panel: intra-enterocytic CYP3A4 regulation by endogenous factors under disease conditions and xenobiotics from oral intake (e.g., drugs or food constituents). Normally, a PXR ligand enters the enterocyte and binds to PXR intracellularly. This then dimerizes with retinoid X receptor (RXR) and binds to the xenobiotic response enhancer module (XREM) to upregulate the CYP3A4 gene. Systemic inflammatory conditions such as cancer, infection and obesity increase circulating cytokines, such as IL-6, which activate the STAT3-MAPK pathway to downregulate CYP3A4 gene regulation. Intra- and inter-individual CYP3A4 variation can cause varied drug clearance, resulting in undesirable toxicity and ineffective therapy of drugs with a narrow therapeutic index. Abbreviation: RXR, retinoid X receptor; XREM, xenobiotic response enhancer module (XREM); STAT: signal transducer and activator of transcription-3; MAPK: a family of signaling cascade including Jun N-terminal kinase and mitogen-activated protein kinase 1 pathways.

Possible Homo sapiens genes, matched automatically to the figure's text: TNF, NOS2, STAT3, CYP3A4
Possible Mus musculus genes, matched automatically to the figure's text: Tnf, Nos2, Stat3, ap, Apk
